Cell-type dependent selectivity of CCK2R signaling
Homo sapiens pathway, WikiPathways WP3679
Classified as: signaling pathway; pyramidal neuron; basket cell; pertussis

This pathway is based on Figure 7 of "Cell-Type Specific CCK2 Receptor Signaling Underlies the Cholecystokinin-Mediated Selective Excitation of Hippocampal Parvalbumin-Positive Fast-Spiking Basket Cells."(See Bibliography).The neuropeptide cholecystokinin (CCK) acts through its receptor CCK2R to achieve largely different functions in different types of cells. CCK, CCK2R, and CB1R have all been known to have substantial effects on anxiety and other mood disorders, and the PV+ interneurons have also been shown to be involved i na variety of cognitive functions. However,  In PV+ basket cells and CCK+ basket cells, the CCK2 receptor uses different pathways to exert different effects on the two types of basket cells. For CCK+ basket cells, CCK2 receptors in neighboring pyramidal cells act through the Gq pathway to form endocannabinoids, which, through the cannabinoid receptor type 1 on the CCK+ basket cell, inhibit the release of the neurotransmitter GABA. In contrast, for PV+ basket cells, CCK2 receptors act through the pertussin-toxin sensitive Gi pathway to regulate the intracellular Ca²⁺ through ryanodine receptors. This pathway ultimately leads to activation of a non-selective cationic conductance to depolarize the PV+ basket cells.

Steps of the pathway:
- CCK -> Gi/0 (GNAI1):CCK2R (CCKBR) complex
- Gi/0 (GNAI1):CCK2R (CCKBR) complex -> cyclic ADPR [endoplasmic reticulum] (catalysed by ADP-Ribose cyclase (CD38) [pv+ basket cell])
- cyclic ADPR [endoplasmic reticulum] -> (RYR1, RYR2, RYR3)
- (Ca²⁺, Na⁺) -> (Ca²⁺, Na⁺)
- (2-APB, Flufenamic acid) -| TRPC1
- TRPC1 -> PV+ basket cell
- YM022 -| CCK2R (CCKBR)
- GABA -> GABA
- Pertussis toxin (NEM) -| Gi/0 (GNAI1) [pv+ basket cell]
- CCK -> Gq (GNAQ):CCK2R (CCKBR) complex
- 8-NH2-cADPR [pv+ basket cell] -| (RYR1, RYR2, RYR3)
- Ryanodine [pv+ basket cell] -| (RYR1, RYR2, RYR3)
- Gq (GNAQ) [pyramidal cell] -> PLCB1 (LOC105372522) [pyramidal cell]
- PLCB1 (LOC105372522) [pyramidal cell] -> DAG [pyramidal cell]
- DAG [pyramidal cell] -> endocannabinoids [pyramidal cell]
- endocannabinoids [pyramidal cell] -> endocannabinoids
- endocannabinoids -> CB1 (CNR1) [cck+ basket cell presynaptic terminal]
- CB1 (CNR1) [cck+ basket cell presynaptic terminal] -| GABA [cck+ basket cell presynaptic terminal] (dashed line; PMID 21173082)
- U-73122 [pyramidal cell] -| PLCB1 (LOC105372522) [pyramidal cell]
- DAG lipase (DAGLA) [pyramidal cell] -> DAG [pyramidal cell]
- Ca²⁺ [endoplasmic reticulum] is linked to Ca²⁺ [pv+ basket cell] (promoted by (RYR1, RYR2, RYR3))
- Ca²⁺ [pv+ basket cell] -> TRPC1
- Ca²⁺ [endoplasmic reticulum] is linked to Ca²⁺ [pyramidal cell] (promoted by IP3 receptor (ITPR1) [endoplasmic reticulum])
- Ca²⁺ [endoplasmic reticulum] is linked to Ca²⁺ [pyramidal cell] (promoted by (RYR1, RYR2, RYR3))

Also drawn, without a connecting line: GABA

Gene products (13): ITPR1, GNAI1, GNAQ, CCKBR, RYR1, TRPC1, DAGLA, CCK, LOC105372522, CNR1, CD38, RYR2, RYR3

Small molecules: 2-APB, DAG, YM022, cyclic ADPR, 8-NH2-cADPR, Flufenamic acid, GABA, NEM, Ca²⁺, Ryanodine, endocannabinoids, U-73122, Na⁺

Diagram labels: GABA vesicles; CCK+ basket cell presynaptic terminal; Ca²⁺ stores; Pyramidal cell; Calcium stores
Notes on components:
- 8-NH2-cADPR: artifically added antagonist of cyclic ADPR
- GABA: gamma-Aminobutyric acid
- GABA: inhibitory neurotransmitter in mammalian CNS
- TRPC1: likely forms complexes with TRPC4 and TRPC5
- TRPC1: transient receptor potential ion channel
- Ryanodine: artificially added inhibitor of ryanodine receptor
- CB1 (CNR1): Cannabinoid receptor 1
References:
- Lee SY et al. (2011) Cell-type-specific CCK2 receptor signaling underlies the cholecystokinin-mediated selective excitation of hippocampal parvalbumin-positive fast-spiking basket cells. J Neurosci. PMID 21795548
- Lee SH et al. (2011) Requirement for CB1 but not GABAB receptors in the cholecystokinin mediated inhibition of GABA release from cholecystokinin expressing basket cells. J Physiol. PMID 21173082